Type: protein
Organism: Homo sapiens

Curated causal relations that act on it:
1. Tosedostat (chemical) down-regulates [this protein] by chemical inhibition.
  Evidence (Other; Homo sapiens; Selleck)

Regulated entity: LAP3
Identifier: P28838
Protein name: Cytosol aminopeptidase